Curated chemical-gene interactions, Comparative Toxicogenomics Database
Organism: Rattus norvegicus

Effects on cell and tissue processes:
- the compound inhibits the reaction [benthiocarb results in decreased ATP hydrolysis activity], in Brain (PMID 2476098)

Compound: pyridine-2-aldoxime (MeSH C060977)
